Ortholog: nuclear transcription Y subunit beta
KEGG ortholog K08065
Symbol: NFYB, HAP3

## Pathways
* Antigen processing and presentation (map04612)
* Tuberculosis (map05152)
* Human T-cell leukemia virus 1 infection (map05166)

## Functional classification
* KEGG Orthology (KO) > Brite Hierarchies > Protein families: genetic information processing > Transcription factors
* Transcription factors > Eukaryotic type > beta-Scaffold factors with minor groove contacts > Heteromeric CCAAT factors

## Genes in model organisms
* Homo sapiens (human): NFYB
* Mus musculus (house mouse): Nfyb
* Drosophila melanogaster (fruit fly): Nf-YB
* Saccharomyces cerevisiae (budding yeast): HAP3
* Arabidopsis thaliana (thale cress): NF-YB4, NF-YB7, NF-YB8, NF-YB1, NF-YB10, NF-YB3, NF-YB2, NF-YB6
* Rattus norvegicus (rat): Nfyb
* Danio rerio (zebrafish): nfybb, nfyba
* Oryza sativa japonica (Japanese rice): 107278457, 4330586, B1121A12.5, HAP3I, HAP3, HAP3F, 9266773, CCB1

## Cross-references
* COG: COG2036

## References
* Li XY et al. Intron-exon organization of the NF-Y genes. Tissue-specific splicing modifies an activation domain. J Biol Chem 267:8984-90 (1992) PMID:1577736
* Hahn S and Guarente L. Yeast HAP2 and HAP3: transcriptional activators in a heteromeric complex. Science 240:317-21 (1988) PMID:2832951
